Text mining of the figure suggests these Homo sapiens genes: APC, FOXO1, DCX

Caption: a. SnoN promotes axons growth in postmitotic neurons. SnoN associates with the transcriptional coactivator p300 to induce transcription of the Ccd1 gene, which has a critical role in axon growth. SnoN-induced axon growth is controlled by the ubiquitin ligase Cdh1-APC, which is recruited to SnoN by the TGFβ-Smad pathway. b. The SnoN isoforms, SnoN1 and SnoN2, have opposing roles in the coordinate regulation of neuronal branching and migration. SnoN1 promotes neuronal branching and inhibits neuronal migration. SnoN2 inhibits the ability of SnoN1 to control neuronal branching and migration. SnoN1 associates with the transcription FOXO1 to repress the expression of the DCX gene.
Paper: SnoN Signaling in Proliferating Cells and Postmitotic Neurons. Shirin Bonni, et al. FEBS Lett. ;586(14):1977-1983. PMC3383335, Figure 2
Pathway figure: SnoN Signaling in Proliferating Cells and Postmitotic Neurons
